NAPSA (napsin A aspartic peptidase)
Signalling relations curated in SPIKE. Organism: Homo sapiens.

- Interacts with: IKBKE (IP) [PMID 17353931]; YWHAZ [PMID 15161933]; STX5 (Y2H) [PMID 16189514]; STX4 [PMID 16189514]; RTN4 (Y2H) [PMID 16189514]